# hsa-miR-127-5p

Organism: Mus musculus
Source: miRTarBase
Content: experimentally tested microRNA to target interactions; genes are those of the organism named

Weak evidence from HITS-CLIP聽, PMID 24038734 (1):
- Txlna (taxilin alpha)
